dithiol
Rattus norvegicus, Comparative Toxicogenomics Database, MeSH C004848

Dithiol results in decreased activity of protein:
- Alox12, Alox5 (PMID 3928952)
